adenine and adenosine salvage III

Organisms with evidence: Escherichia coli K-12 substr. MG1655, Halobacterium salinarum, Homo sapiens, Mycoplasma pneumoniae M129
Source: MetaCyc

Reactions in order:
1. adenine + α-D-ribose-1-phosphate <=> adenosine + phosphate (EC 2.4.2.1; ADENPHOSPHOR-RXN)
   enzyme: adenosine phosphorylase [Escherichia coli], encoded by deoD (b4384), ppnP (b0391); located in cytosol
   enzyme: adenosine phosphorylase [Thermococcus kodakarensis], encoded by pnp (TK1895)
2. adenosine + H2O + H+ => inosine + ammonium (EC 3.5.4.4; ADENODEAMIN-RXN)
   enzyme: adenosine deaminase [Escherichia coli], encoded by add (b1623); inhibited by p-chloromercuribenzoate, coformycin; located in cytosol
   enzyme: adenosine deaminase, gene not recorded
   enzyme: adenosine deaminase [Homo sapiens], encoded by ADA (P00813); inhibited by EHNA, 2'-deoxycoformycin
3. inosine + phosphate <=> hypoxanthine + α-D-ribose-1-phosphate (EC 2.4.2.1; INOPHOSPHOR-RXN)
   enzyme: inosine phosphorylase [Escherichia coli], encoded by ppnP (b0391), xapA (b2407); located in cytosol
   enzyme: inosine phosphorylase [Escherichia coli], encoded by deoD (b4384); inhibited by formycin B (competitive), N(6)-methylformycin A (competitive), formycin A (competitive); located in cytosol
   enzyme: inosine phosphorylase [Homo sapiens], encoded by PNP (P00491)
4. hypoxanthine + 5-phospho-α-D-ribose 1-diphosphate => IMP + diphosphate (EC 2.4.2.8; HYPOXANPRIBOSYLTRAN-RXN)
   enzyme: hypoxanthine phosphoribosyltransferase [Arabidopsis thaliana], encoded by HGPT (Q8L8L7)
   enzyme: hypoxanthine phosphoribosyltransferase [Homo sapiens], encoded by HPRT1 (P00492); cofactors: Mg2+
   enzyme: hypoxanthine phosphoribosyltransferase [Escherichia coli], encoded by hpt (b0125); cofactors: Mg2+; inhibited by GMP, ppGpp, Ca2+, IMP (competitive), Ba2+, Zn2+; located in cytosol
   enzyme: hypoxanthine phosphoribosyltransferase [Trypanosoma brucei], encoded by HGPRT (Q07010)
   enzyme: hypoxanthine phosphoribosyltransferase [Saccharomyces cerevisiae], encoded by HPT1 (YDR399W); cofactors: Mg2+
   enzyme: hypoxanthine phosphoribosyltransferase, gene not recorded (protein adenine-guanine phosphoribosyltransferase)
   enzyme: hypoxanthine phosphoribosyltransferase [Escherichia coli], encoded by gpt (b0238); cofactors: Mg2+; located in inner membrane (sensu Gram-negative Bacteria), cytosol

Genes (13): deoD, ppnP, pnp, add, ADA, PNP, xapA, HGPT, HPRT1, hpt, HGPRT, HPT1, gpt

Identifier: PWY-6609
Synonyms: adenosine nucleotides salvage III
Pathway class: Adenine and Adenosine Salvage
Part of: superpathway of purine nucleotide salvage
Expected taxonomic range: Archaea; Eukaryota; Bacteria
Key reactions: adenosine phosphorylase; adenosine deaminase
References: PMID 11337031, 15812856, 7551735

Summary:
Adenosine nucleotides can be synthesized de novo. In that route AMP (AMP) is synthesized via IMP (IMP) and adenylo-succinate, which is converted to AMP by the action of adenylosuccinate lyase (see superpathway of adenosine nucleotides de novo biosynthesis II). Note that the free base adenine or the ribonucleoside adenosine are not produced via the de novo pathway.

Many organisms can also recycle adenosine nucleotides by a combination of degradation and salvage pathways. The degradation pathways are responsible for the conversion of the nucleotides to the nucleoside ( adenosine) and free base form ( adenine), and further degradation to compounds that can be catabolized to basic building blocks (for example, see adenosine nucleotides degradation II).

The distinction between nucleoside degradation and recycling is not always straight forward. This pathway shares several steps with the pathway adenosine nucleotides degradation II. However, this salvage pathway starts with adenine (which is often transported into the organism) and ends with IMP, leading to biosynthesis of nucleotides, while the degradation pathway starts with the nucleotide form ( AMP) and ends with urate, which in most organisms is degraded further.

A key enzyme in this pathway is adenosine deaminase, which converts adenosine to inosine. This has been shown to be the main form of adenosine degradation by the fungi Aspergillus terricola [PMID 7551735] and Penicillium palitans [PMID 15812856].
